MetaCyc pathway class: Hydrogen Production

ModelSEED biochemistry holds 18 reactions in this class.

Broader classes: Generation of Precursor Metabolite and Energy

Pathways whose reactions all fall in this class (12):
- hydrogen oxidation II (aerobic, NAD) (1 reactions)
- hydrogen oxidation III (anaerobic, NADP) (1 reactions)
- hydrogen production I (1 reactions)
- hydrogen production II (1 reactions)
- hydrogen production III (2 reactions)
- hydrogen production IV (1 reactions)
- hydrogen production V (2 reactions)
- hydrogen production VI (4 reactions)
- hydrogen production VIII (2 reactions)
- photosynthesis light reactions (6 reactions)
- superpathway of hydrogen production (3 reactions)
- superpathway of photosynthetic hydrogen production (11 reactions)